Pathway figure: Upregulation of FAM83F by c-Myc promotes cervical cancer growth and aerobic glycolysis via Wnt/Beta-catenin signaling activation
Paper: Upregulation of FAM83F by c-Myc promotes cervical cancer growth and aerobic glycolysis via Wnt/β-catenin signaling activation. Changlin Zhang, et al. Cell Death Dis. 2023 Dec;14(12). PMC10725447, F0
Automatic matches of the figure's words to Homo sapiens gene names (unchecked): APC, PDK1, SACK1F, CTNNB1

Caption: Schematic summary of c-Myc-activated FAM83F transcription to promote cervical cancer growth and glycolysis by targeting the Wnt/β-catenin signal pathway
